Organism: Oryza sativa

Steps (the source gives no order; links and order are inferred where one step's product is used by another):

Reaction 1: DMA efflux mediated by TOM1
TOM1 is expressed primarily in Fe-deficient rice roots. In Fe-deficient roots, the level of TOM1 mRNA accumulation undergo diurnal changes, decreasing with light and increasing after dark (Nozoye et al., 2010 ). TOM1 is involved not only in efflux of DMA from the root cells but also efflux of DMA to phloem and xylem for internal Fe transport.
Equation: 2'-deoxymugineic acid [cytosol] -> 2'-deoxymugineic acid [extracellular region]
Catalyst: TOM1 (Os11g0134900) [plasma membrane], transmembrane transporter activity
Evidence (PubMed): 21156806
Follows, from another pathway: Synthesis of DMA
Followed by: step 3

Reaction 2: DMA efflux mediated by TOM2
TOM2 is plasma membrane transporter involved in internal transport of DMA as well as efflux to cell exterior. Expression of TOM2 was observed in basal parts of shoots indicating transport of phytosiderophores from xylem to phloem, vascular bundles, root radicles, developing tissues during seed maturation and germination.
Equation: 2'-deoxymugineic acid [cytosol] -> 2'-deoxymugineic acid [extracellular region]
Catalyst: TOM2 (Os11g0135000) [plasma membrane], transmembrane transporter activity
Evidence (PubMed): 26432636
Follows, from another pathway: Synthesis of DMA
Followed by: step 3

Reaction 3: Fe(III)-DMA complex formation
Equation: 2'-deoxymugineic acid + Fe3+ -> Fe(III)-DMA
Takes place in: extracellular region
Where:
  Fe(III)-DMA = complex of 2'-deoxymugineic acid, Fe3+
Followed by: step 4, step 7, step 8, step 6

Reaction 4: Fe(III)-DMA influx through YSL15 membrane transporter
YSL15 play important role in iron homeostasis during early growth stages in rice. Expression of YSL15 was observed in epidermis/exodermis and phloem cells of rice roots under Fe deficient conditions and only in phloem under Fe sufficiency. OsYSL15 is a dominant Fe(III)-DMA transporter for iron uptake from rhizosphere and also for phloem transport of Fe.
Equation: Fe(III)-DMA [extracellular region] -> Fe(III)-DMA [cytosol]
Catalyst: YSL15 [plasma membrane], iron-nicotianamine transmembrane transporter activity
Evidence (PubMed): 19049971
Followed by: step 9, step 5

Reaction 5: Export of Fe(III)-DMA from xylem cell to extracellular space
YSL15 play important role in iron homeostasis during early growth stages in rice. Expression of YSL15 was observed in epidermis/exodermis and phloem cells of rice roots under Fe deficient conditions and only in phloem under Fe sufficiency. OsYSL15 is a dominant Fe(III)-DMA transporter for iron uptake from rhizosphere and also for phloem transport of Fe.
Equation: Fe(III)-DMA [cytosol] -> Fe(III)-DMA [extracellular region]
Catalyst: YSL15 [plasma membrane], iron-nicotianamine transmembrane transporter activity
Evidence (PubMed): 19049971
Followed by: step 4, step 7, step 8, step 6

Reaction 6: Transport of Fe(III)-DMA complex from xylem to phloem
Equation: Fe(III)-DMA -> Fe(III)-DMA
Takes place in: extracellular region
Followed by: step 4, step 7, step 8

Reaction 7: Fe(III)-DMA influx through YSL16 membrane transporter
OsYSL16 has 85 % similarity to both OsYSL15 and the iron(II)-nicotianamine transporter OsYSL2. OsYSL16 is expressed in the root epidermis and vascular bundles of whole plants. The expression was typically observed around the xylem. In the vascular bundles of unelongated nodes, it was detected in the xylem of old leaves and the phloem of new leaves. OsYSL16 plays a role in the allocation of iron(III)-deoxymugineic acid via the vascular bundles.
Equation: Fe(III)-DMA [extracellular region] -> Fe(III)-DMA [cytosol]
Catalyst: YSL16 [plasma membrane], iron chelate transmembrane transporter activity
Evidence (PubMed): 22644443, 22228180
Followed by: step 9, step 5

Reaction 8: Import of Fe(III)-DMA from extracellular space to phloem cell
YSL15 play important role in iron homeostasis during early growth stages in rice. Expression of YSL15 was observed in epidermis/exodermis and phloem cells of rice roots under Fe deficient conditions and only in phloem under Fe sufficiency. OsYSL15 is a dominant Fe(III)-DMA transporter for iron uptake from rhizosphere and also for phloem transport of Fe.
Equation: Fe(III)-DMA [extracellular region] -> Fe(III)-DMA [cytosol]
Catalyst: YSL15 [plasma membrane], iron-nicotianamine transmembrane transporter activity
Evidence (PubMed): 19049971
Followed by: step 9, step 5

Reaction 9: Reduction of Fe(III)-DMA into Fe(II)-NA
Equation: Fe(III)-DMA + L-ascorbate -> Fe(II)-NA
Takes place in: cytosol
Where:
  Fe(II)-NA = complex of nicotianamine, Fe2+
  nicotianamine = (S,S,S)-nicotianamine
Followed by: step 10

Reaction 10: Export of Fe(II)-NA from xylem cell to extracellular space
Rice YSL2, a plasma membrane Fe-regulated metal-NA transporter, is involved in phloem transport of Fe(II)-NA and translocation of mineral nutrients in grains.
Equation: Fe(II)-NA [cytosol] -> Fe(II)-NA [extracellular region]
Catalyst: YSL2 [plasma membrane], iron-nicotianamine transmembrane transporter activity
Evidence (PubMed): 15255870
Followed by: step 12, step 11

Reaction 11: Transport of Fe(II)-NA complex from xylem to phloem
Equation: Fe(II)-NA -> Fe(II)-NA
Takes place in: extracellular region
Followed by: step 12

Reaction 12: Import of Fe(II)-NA from extracelluar space to phloem cell
Rice YSL2, a plasma membrane Fe-regulated metal-NA transporter, is involved in phloem transport of Fe(II)-NA and translocation of mineral nutrients in grains.
Equation: Fe(II)-NA [extracellular region] -> Fe(II)-NA [cytosol]
Catalyst: YSL2 [plasma membrane], iron-nicotianamine transmembrane transporter activity
Evidence (PubMed): 15255870
Followed by: step 10

Reaction 13: Fe(II) influx through IRT1 membrane transporter
IRT1 is a major player in Fe homeostasis. Polar localization of IRT1 was observed between the outer polar domain of plasma membrane and endosome/trans-golgi network in root epidermal cells (Barberon et al., 2014). IRt1 takes up iron from soil upon iron deficiency. IRT1 has a broad range of substrates among divalent metals including Mn, Zn and Cobalt.
Equation: Fe2+ [extracellular region] -> Fe2+ [cytosol]
Catalyst: IRT1 [plasma membrane], zinc ion transmembrane transporter activity
Evidence (PubMed): 21156806, 24843126

Reaction 14: Fe(II) influx through IRT2 membrane transporter
IRT2, a plasma membrane localized Fe transporter, is predominantly expressed in roots epidermis/exodermis by low Fe conditions and functions to uptake Fe from the soil.
Equation: Fe2+ [extracellular region] -> Fe2+ [cytosol]
Catalyst: IRT2 [plasma membrane], zinc ion transmembrane transporter activity
Evidence (PubMed): 16412081

Reaction 15: Fe(II) influx through NRAMP1 membrane transporter
Rice NRAMP1 plays a role in Fe uptake and/or translocation from roots to the aerial parts, including rice grains. Expression of OsNRAMP1 is observed in the whole plant, i.e., the leaf blade, root, stem, anther, ovary, embryo, endosperm, and pistil. In the leaf blade and stem, OsNRAMP1 expression is higher during the reproductive stage. OsNRAMP1 also participates in Cd uptake and/or transport throughout the rice plant.
Equation: Fe2+ [extracellular region] -> Fe2+ [cytosol]
Catalyst: NRAMP1 [plasma membrane], iron ion transmembrane transporter activity
Evidence (PubMed): 22067109

Reaction 16: Export of Fe(II) from xylem cell to extracellular space
IRT1 is a major player in Fe homeostasis. Polar localization of IRT1 was observed between the outer polar domain of plasma membrane and endosome/trans-golgi network in root epidermal cells (Barberon et al., 2014). IRt1 takes up iron from soil upon iron deficiency. IRT1 has a broad range of substrates among divalent metals including Mn, Zn and Cobalt.
Equation: Fe2+ [cytosol] -> Fe2+ [extracellular region]
Catalyst: IRT1 [plasma membrane], zinc ion transmembrane transporter activity
Evidence (PubMed): 12096107, 24843126

Reaction 17: Expression of IRT1
IRT1 is a major player in Fe homeostasis. Polar localization of IRT1 was observed between the outer polar domain of plasma membrane and endosome/trans-golgi network in root epidermal cells (Barberon et al., 2014). IRt1 takes up iron from soil upon iron deficiency. IRT1 has a broad range of substrates among divalent metals including Mn, Zn and Cobalt.
Equation: IRT1 (LOC4333669) (DNA) -> IRT1 (Os03T0667500) (RNA)
Takes place in: nucleoplasm
Activated by: IDEF1
Evidence (PubMed): 19737364, 18025467

Reaction 18: Expression of YSL15
YSL15 play important role in iron homeostasis during early growth stages in rice. Expression of YSL15 was observed in epidermis/exodermis and phloem cells of rice roots under Fe deficient conditions and only in phloem under Fe sufficiency. OsYSL15 is a dominant Fe(III)-DMA transporter for iron uptake from rhizosphere and also for phloem transport of Fe.
Equation: YSL15 (LOC9268232) (DNA) -> YSL15 (Os02T0650300) (RNA)
Takes place in: nucleoplasm
Activated by: IDEF1
Evidence (PubMed): 19049971

Reaction 19: Expression of YSL2
Rice YSL2, a plasma membrane Fe-regulated metal-NA transporter, is involved in phloem transport of Fe(II)-NA and translocation of mineral nutrients in grains.
Equation: YSL2 (LOC4330161) (DNA) -> YSL2 (Os02T0649900) (RNA)
Takes place in: nucleoplasm
Activated by: IDEF2 (Os05g0426200)
Evidence (PubMed): 15255870

Reaction 20: Import of Fe(II) from extracellular space to phloem cell
IRT1 is a major player in Fe homeostasis. Polar localization of IRT1 was observed between the outer polar domain of plasma membrane and endosome/trans-golgi network in root epidermal cells (Barberon et al., 2014). IRt1 takes up iron from soil upon iron deficiency. IRT1 has a broad range of substrates among divalent metals including Mn, Zn and Cobalt.
Equation: Fe2+ [extracellular region] -> Fe2+ [cytosol]
Catalyst: IRT1 [plasma membrane], zinc ion transmembrane transporter activity
Evidence (PubMed): 21156806, 24843126

Reaction 21: Transport of Fe2+ from xylem to phloem
Equation: Fe2+ -> Fe2+
Takes place in: extracellular region

Participating genes (16): IDEF1, IRT1, IRT2, LOC4330161, LOC4333669, LOC9268232, NRAMP1, Os02T0649900, Os02T0650300, Os03T0667500, Os05g0426200, Os11g0134900, Os11g0135000, YSL15, YSL16, YSL2

These steps make up the pathway: Iron uptake and transport in root vascular system
Plant Reactome R-OSA-9025727; GO: iron ion transport (GO:0006826)

Parent pathway: Response to iron deficiency

Genes involved in Fe acquisition are transcriptionally upregulated under conditions of Fe deficiency. MAs secreted to the rhizosphere via plasma membrane TOM transporters and the resulting Fe(III)–MAs complexes are taken up by roots through Fe(III)–MAs transporters (YSL15 and YSL16) in the plasma membrane. Rice takes up Fe from the rhizosphere using the ferrous Fe transporter IRT1, IRT2 and NRAMP1. YSL15 transports Fe(III)–DMA, but not Fe(II)–NA and Fe(III)–NA. YSL2 transports Fe(II)–NA but not Fe(III)–MAs. YSL18, a functional Fe(III)–DMA transporter that may be involved in DMA-mediated Fe distribution in the reproductive organs, lamina joints, and phloem cells at the base of the leaf sheath. IDEF1 and IDEF2 transcription factors are involved in activation of various genes of Fe acquisition; e.g., IRT1, YSl15 and YSL2. Rice plants translocate iron from the roots to old leaves mainly via xylem and to new leaves mainly via phloem (Kakei et al., 2012).
Evidence (PubMed): 18308732, 27502932, 22589467, 22644443, 19468840, 15255870, 21156806, 24280375, 19737364, 18025467, 21447758, 22228180, 12096107, 24843126, 21084773, 19049971, 16412081, 22067109, 26432636